# Cask-Dlg1 complex

Organism: Mus musculus
Source: CORUM
Purification: coimmunoprecipitation
Reference: PMID 15266631

CASK and Dlg may act as a scaffold for organizing receptors and channels at the postsynaptic membrane of the neuromuscular junction (PMID:15266631).

Subunits (2):
- Dlg1 (discs large MAGUK scaffold protein 1): Disks large homolog 1
- Cask (calcium/calmodulin dependent serine protein kinase): Peripheral plasma membrane protein CASK

